MNXR119856: reaction in the MetaNetX namespace

Reaction: notoamide S (MNXM1100576) = notoamide E (MNXM1100726)
Not balanced or not checked.
Compounds:
- notoamide S (MNXM1100576; chebi:145683), C26H33N3O3, charge 0, SMILES C=CC(C)(C)C1=C(C[C@@H]2NC(=O)[C@@H]3CCCN3C2=O)C2=C(N1)C(CC=C(C)C)=C(O)C=C2
- notoamide E (MNXM1100726; chebi:145684), C26H31N3O3, charge 0, SMILES C=CC(C)(C)C1=C(C[C@@H]2NC(=O)[C@@H]3CCCN3C2=O)C2=C(N1)C1=C(C=C2)OC(C)(C)C=C1

The same reaction in each source database:
- MetaCyc RXN-16108: notoamide S => notoamide E
- ModelSEED rxn40866: notoamide S = 2 H+ + notoamide E
